EC 4.2.3.172: 10-epi-juneol synthase

Class: Lyases (EC 4.-.-.-) > Carbon-oxygen lyases (EC 4.2.-.-) > Acting on phosphates (EC 4.2.3.-)
Reaction catalysed:
- (2E,6E)-farnesyl diphosphate + H2O = 10-epi-juneol + diphosphate
Rhea reactions: (2E,6E)-farnesyl diphosphate + H2O = 10-epi-juneol + diphosphate (RHEA:14485)
Comments:
- Isolated from the plant Inula hupehensis.
- The enzyme also gives gives tau-cadinol and traces of other terpenoids, see EC 4.2.3.173.
Cofactors recorded on its proteins: Mg(2+) (1)
Pathways recorded on its proteins:
- Secondary metabolite biosynthesis; terpenoid biosynthesis (1)

Swiss-Prot proteins (1 in 1 organisms):
- Inula hupehensis (Inula helianthus-aquatilis subsp. hupehensis): TPS1 (A0A1L2D3T3)
